Pathways regulating intestinal sterol absorption and homeostasis
ROLE OF THE GUT IN LIPID HOMEOSTASIS. Nada A. Abumrad, et al. Physiol Rev. ;92(3):1061-1085. PMC3589762, F2

Pathways regulating intestinal sterol absorption and homeostasis. Dietary/biliary cholesterol and other sterols are transported across the brush border principally via NPC1L1, a 13-transmembrane domain protein (shown only schematically here) with a sterol-sensing domain, that functions possibly in association with CD36. Note that the figure illustrates a conformational change in NPC1L1 upon sterol binding. NPC1L1 is expressed in subapical domains but not within the brush-border membrane and undergoes clathrin-mediated internalization following sterol binding, after which the sterol cargo is vectorially delivered to the endoplasmic reticulum for esterification via acyl cholesterol acyltransferase-2 (ACAT2). NPC1L1 then recycles back in proximity to the brush border. Sitosterol and other sterols are less effective substrates for ACAT2 and are preferentially secreted back into the intestinal lumen through the paired half-transporters ABCG5/G8. A portion of cytoplasmic intestinal free cholesterol is also selectively secreted back into the lumen through ABCG5/G8. An alternative pathway has been proposed to account for the portion of intestinal cholesterol excretion that operates independently of ABCG5/G8, referred to as transintestinal cholesterol efflux (TICE). The transporters involved and the metabolic source of cholesterol are unknown. Other apical transporters have been described, including SR-B1 and CD-36, but the significance of these two transporters in absorption of cholesterol and other sterols is yet to be established. Intestinal cholesterol ester (CE) is partitioned into distinct metabolic pools, including a dominant apoB48-dependent chylomicron pathway (CM) that requires microsomal triglyceride transfer protein (MTTP). Cholesterol, in the form of cholesterol ester (CE), can also be secreted via apoA1-dependent pathways, although the quantitative importance of this pathway is unknown. The metabolic pool of free cholesterol (FC) arises through de novo synthesis, from receptor-dependent lipoprotein uptake and also through mobilization of membrane free cholesterol. These pathways are summarized schematically by the dashed arrow. Intracellular free cholesterol from any of these sources may also enter the metabolic pool from which ACAT2 derives its substrate. In addition, membrane free cholesterol may be mobilized, along with phospholipid, through the export pump ABCA1, resulting in transfer to an extracellular apoA-I acceptor with the formation of discoidal HDL particles that enter the lymphatic circulation.

Possible Homo sapiens genes, matched automatically to the figure's text: ABCG5, CD36, NPC1L1, ACAT2, MTTP, APOA1, ABCA1
